# HSF2 (heat shock transcription factor 2)

Organism: Homo sapiens
Source: OmniPath curated transcription factor targets

Targets, with the resources that list them (7):
- FOS (Fos proto-oncogene, AP-1 transcription factor subunit): CollecTRI, DoRothEA, ExTRI, NTNU.Curated, TRRUST; PMID 17915561
- HIF1A (hypoxia inducible factor 1 subunit alpha): CollecTRI, DoRothEA, ExTRI, NTNU.Curated, TRRUST; PMID 21258402
- HSPA4 (heat shock protein family A (Hsp70) member 4): CollecTRI, DoRothEA, DoRothEA-A, ExTRI, HTRI, HTRIdb, TRRUST; PMID 12813038, 1508207, 20937767, 8035809, 8114740, 9738016
- MAP2K4 (mitogen-activated protein kinase kinase 4): ARACNe-GTEx, CollecTRI, DoRothEA, TRRUST; PMID 11557063
- MAPK8 (mitogen-activated protein kinase 8): ARACNe-GTEx, CollecTRI, DoRothEA, TRRUST; PMID 11557063
- TNFSF11 (TNF superfamily member 11): CollecTRI, CytReg, DoRothEA, ExTRI, GEREDB, TRRUST; PMID 14699143, 15731115, 17891780, 19556344
- TXN (thioredoxin): CollecTRI, DoRothEA, ExTRI, TRRUST; PMID 9374530
